Reaction: D-tryptophan (MNXM1373) + O2 (MNXM735438) = N-formyl-L-kynurenine (MNXM727853)
Mass and charge balanced.
Compounds:
- D-tryptophan (MNXM1373; chebi:57719), C11H12N2O2, charge 0, SMILES [NH3+][C@H](CC1=CNC2=C1C=CC=C2)C(=O)[O-]
- O2 (MNXM735438; chebi:15379), O2, charge 0, SMILES O=O
- N-formyl-L-kynurenine (MNXM727853; chebi:58629), C11H12N2O4, charge 0, SMILES [NH3+][C@@H](CC(=O)C1=CC=CC=C1NC=O)C(=O)[O-]

The same reaction in each source database:
- ModelSEED: O2 + D-Tryptophan = N-Formylkynurenine

Names: indoleamine 2,3-dioxygenase; D-tryptophan:oxygen 2,3-oxidoreductase (decyclizing); IDO (ambiguous); RXN-8664.c; tryptophan pyrrolase (ambiguous)
EC numbers: 1.13.11.52 (indoleamine 2,3-dioxygenase)
Source identifiers: ModelSEED rxn25058
MetaNetX MNXR177273
